# Transferred to 4.2.3.153
EC 4.1.99.21
Class: Lyases > Carbon-carbon lyases > Other carbon-carbon lyases

[Comment]
* Transferred entry: (5-formylfuran-3-yl)methyl phosphate synthase. Now EC 4.2.3.153 (5-formylfuran-3-yl)methyl phosphate synthase.

[History]
* EC 4.1.99.21 created 2015, deleted 2015
